Candidate Homo sapiens genes, from OCR of the figure and alias matching: KIR3DL2, IL23R, B2M

Caption: Different pathogenic roles of ER-resident and cell surface HLA-B27 dimers. ER resident dimers may result in ER stress as a cellular response and lead to activation of the unfolded protein response. Cell surface dimers are reported to form following the recycling of fully-folded HLA-B27 cell surface molecules via the endocytic pathway, and re-express as dimers for presentation to immunoreceptors, including KIR and LILR. Enhanced proliferation and survival of KIR3DL2+ CD4+ T cells and increased IL-17 production in patients with AS following stimulation with antigen presenting cells expressing HLA-B27 homodimers has been previously demonstrated. The majority of these cells have been reported to produce TNF-α and IFN-γ. IL-17 has been demonstrated to synergize with TNF-α or IFN-γ to promote the release of inflammatory mediators and influence bone metabolism, thus demonstrating its important role in the pathogenesis of AS. ER, endoplasmic reticulum; HLA, human leukocyte antigen; IFN-γ, interferon-γ; IL-17, interleukin-17; KIR, killer cell immunoglobulin-like receptor; KIR3DL2, killer cell immunoglobulin-like receptor three domains long cytoplasmic tail 2; LILR, leucocyte immunoglobulin-like receptor; TNF-α, tumor necrosis factor-α; AS, ankylosing spondylitis.
Paper: Role of HLA-B27 in the pathogenesis of ankylosing spondylitis. Bin Chen, et al. Mol Med Rep. 2017 Apr;15(4):1943-1951. PMC5364987, F2
Pathway figure: Different pathogenic roles of ER-resident and cell surface HLA-B27 dimers
